Redox regulation of the insulin signalling pathway
Redox regulation of the insulin signalling pathway. Claudia Lennicke, et al. Redox Biol. 2021 Jun;42:101964. PMC8113030, F5

Evolutionary conservation of the insulin signalling pathway in model organisms. The binding of insulin or insulin-like ligands to the insulin receptor (IR) initiates a cascade of phosphorylation events resulting in the activation of AKT, which in turn regulates the downstream transcription factor FOXO. The termination of this signal transduction is mediated by phosphatases, which dephosphorylate and thereby inhibit the respective key players, such as AKT. The insulin signalling pathway is highly conserved between invertebrate and mammalian model organisms: the nematode worm C. elegans, the fruit fly Drosophila melanogaster, and the mouse. Some notable differences include the number of insulin and insulin-like ligands, with only 3 identified in mammals (insulin, IGF-1, and IGF-2), while worms and flies contain ~40 and 8, respectively. In contrast, downstream components of the signalling cascade (including the IR itself, AKT and FOXO) are less redundant in invertebrates. This provides an advantage to study the functionality of these components under different conditions without potential compensatory effects from paralogues.

Text mining of the figure suggests these Drosophila melanogaster genes: Ist1, Pdk1, Ptp61F, chico, link, ImpL2
Text mining of the figure suggests these Homo sapiens genes: INS, IST1, PDK1, AKT1, AKT2, SGK1, IGF1, IGF2, IRS1, IGF1R, IGFBP5, IGFBP1, IGFBP2, IGFBP6, IGFBP3, IGFBP4, PTEN, AKT3
